foxj1a (ZFIN:ZDB-GENE-060929-1178)
GO-CAM causal activity model. Organism: Danio rerio.

Annotated activities:
- foxj1a acts causally upstream of or within determination of left/right symmetry [mutant phenotype: PMID 26327644]
- foxj1a acts causally upstream of or within heart looping [mutant phenotype: PMID 19284996]
- foxj1a acts causally upstream of or within epithelial cilium movement involved in extracellular fluid movement [mutant phenotype: PMID 20937855]
- foxj1a acts causally upstream of or within cilium assembly [mutant phenotype: PMID 19011630]
- foxj1a acts causally upstream of or within regulation of cilium beat frequency involved in ciliary motility [mutant phenotype: PMID 20937855]
- foxj1a acts causally upstream of or within heart jogging [mutant phenotype: PMID 19284996]
- foxj1a acts causally upstream of or within response to wounding [mutant phenotype: PMID 20937855]
- foxj1a has sequence-specific DNA binding [direct assay: PMID 19011630]